RHEA:87243: 24-methylenecholesterol + NADPH + H(+) = campesterol + NADP(+)

Left side:
- 24-methylenecholesterol: CHEBI:19812; formula C28H46O, charge 0; SMILES C=C(CC[C@@H](C)[C@H]1CC[C@H]2[C@@H]3CC=C4C[C@@H](O)CC[C@]4(C)[C@H]3CC[C@]12C)C(C)C
- NADPH [NADPH(4−)]: CHEBI:57783; formula C21H26N7O17P3, charge -4; SMILES NC(=O)C1=CN([C@@H]2O[C@H](COP(=O)([O-])OP(=O)([O-])OC[C@H]3O[C@@H](n4cnc5c(N)ncnc54)[C@H](OP(=O)([O-])[O-])[C@@H]3O)[C@@H](O)[C@H]2O)C=CC1
- H(+) [hydron]: CHEBI:15378; formula H, charge 1; SMILES [H+]
Right side:
- campesterol: CHEBI:28623; formula C28H48O, charge 0; SMILES CC(C)[C@H](C)CC[C@@H](C)[C@H]1CC[C@H]2[C@@H]3CC=C4C[C@@H](O)CC[C@]4(C)[C@H]3CC[C@]12C
- NADP(+) [NADP(3−)]: CHEBI:58349; formula C21H25N7O17P3, charge -3; SMILES NC(=O)c1ccc[n+]([C@@H]2O[C@H](COP(=O)([O-])OP(=O)([O-])OC[C@H]3O[C@@H](n4cnc5c(N)ncnc54)[C@H](OP(=O)([O-])[O-])[C@@H]3O)[C@@H](O)[C@H]2O)c1
Status: approved, chemically balanced.
Cross-references: MetaCyc RXN-20131; KEGG R07493

Literature: PMID:10069828, PMID:25217510, PMID:26872973
